The Imd pathway and its negative regulators in the gut
Host-microbe interactions in the gut of Drosophila melanogaster. Takayuki Kuraishi, et al. Front Physiol. 2013;4:375. PMC3865371, F3

The Imd pathway and its negative regulators in the gut. The Imd pathway is activated by the recognition of diaminopimelic acid-type peptidoglycan (DAP-PGN) by the membrane receptor PGRP-LC, or tracheal cytotoxin (TCT) by the intracellular receptor PGRP-LE. Activated PGRP-LC or PGRP-LE then recruits the adaptor protein Imd, which triggers the signaling cascade of the pathway and induces the nuclear translocation of Relish, a nuclear factor-κB (NF-κB) transcription factor of Drosophila. The NF-κB protein Relish activates the expression of antimicrobial peptides (AMPs) and negative regulators of this pathway. PGRP-LB and PGRP-SC catalyze the degradation of peptidoglycan and TCT, resulting in a decrease in the amount of ligands for the recognition receptors PGRP-LC and PGRP-LE. PGRP-LF and Pirk inhibit the activity of those receptors, transglutaminase (TG) blocks the nuclear translocation of Relish, and Caudal modulates the transcriptional response of Relish.

Automatic matches of the figure's words to Drosophila melanogaster gene names (unchecked): PGRP-LB, PGRP-LF, PGRP-LC, imd, PGRP-LE, pirk, Rel, Tg
